terutroban
Rattus norvegicus, Comparative Toxicogenomics Database, MeSH C501362

Terutroban results in decreased expression of mRNA:
- Ccl2, Il1b (PMID 20332187)

Effects on cell and tissue processes:
- terutroban inhibits the reaction [NG-Nitroarginine Methyl Ester results in decreased creatinine catabolic process], in Urine (PMID 34102242)
- terutroban inhibits the reaction [NG-Nitroarginine Methyl Ester results in decreased drinking behavior] (PMID 34102242)
- terutroban results in increased drinking behavior (PMID 34102242)
- terutroban inhibits the reaction [NG-Nitroarginine Methyl Ester results in increased negative regulation of brood size] (PMID 34102242)
- terutroban inhibits the reaction [NG-Nitroarginine Methyl Ester results in increased negative regulation of heart rate], in Heart (PMID 34102242)
- terutroban inhibits the reaction [NG-Nitroarginine Methyl Ester results in increased negative regulation of urine volume], in Urine (PMID 34102242)
- terutroban inhibits the reaction [NG-Nitroarginine Methyl Ester results in increased positive regulation of systemic arterial blood pressure], in Cardiovascular System (PMID 34102242)
- terutroban affects renal potassium excretion, in Urine (PMID 34102242)
- terutroban affects renal sodium excretion, in Urine (PMID 34102242)
